L-arginine biosynthesis in Agathobacter rectalis (strain ATCC 33656 / DSM 3377 / JCM 17463 / KCTC 5835 / VPI 0990) (Eubacterium rectale)

Class: Amino-acid biosynthesis

Sub-pathway: carbamoyl phosphate from bicarbonate
Step 1 of 1: Carbamoyl phosphate synthase large chain, gene carB (EUBREC_0732), UniProt C4ZEK2, EC 6.3.4.16, 6.3.5.5
  hydrogencarbonate + L-glutamine + 2 ATP + H2O = carbamoyl phosphate + L-glutamate + 2 ADP + phosphate + 2 H(+) [RHEA:18633]
  hydrogencarbonate + NH4(+) + 2 ATP = carbamoyl phosphate + 2 ADP + phosphate + 2 H(+) [RHEA:18029]
  Cofactors: Mg(2+), Mn(2+)
  Evidence for the pathway: by sequence model

Sub-pathway: L-arginine from L-ornithine and carbamoyl phosphate
Step 2 of 3: Argininosuccinate synthase, gene argG (EUBREC_1607), UniProt C4Z9C9, EC 6.3.4.5
  L-citrulline + L-aspartate + ATP = 2-(N(omega)-L-arginino)succinate + AMP + diphosphate + H(+) [RHEA:10932]
  Location: Cytoplasm
  Evidence for the pathway: by sequence model
